Caption: Transcriptional profiling of teratomas comparing wild-type (WT) vs mutant VHL. A) Venn diagram of differentially expressed genes from embryonic stem (ES) cell teratomas. Stably transfected Vhl −/− mouse ES cells expressing WT, P81S (both clones represented), or R167Q VHL were injected subcutaneously into the flank region of nude mice and allowed to grow for 4 weeks. RNA was isolated from three to four independent tumors from each genotype and used to perform microarray analysis using the Affymetrix Mouse Gene ST 1.1 whole genome array. Differentially expressed genes between VHL genotypes were determined using Partek Genomics Suite. Statistical significance was determined by Student t test and analysis of variance, P ≤ .01. B) List of pathways differentially regulated between both VHL mutants and the WT VHL teratomas. Biological pathway analysis was performed using Ingenuity Pathway Analysis on 1644 genes that were differentially regulated between WT and mutant VHL teratomas; 1065 genes were downregulated and 579 genes were upregulated in mutant VHL teratomas compared with WT. Canonical pathway analysis was measured as a ratio of the number of genes from the dataset that map to a pathway divided by the total number of genes that map to the canonical pathway. Fisher exact test was used to calculate P values.
Paper: Pleiotropic Effects of the Trichloroethylene-Associated P81S VHL Mutation on Metabolism, Apoptosis, and ATM-Mediated DNA Damage Response. Michelle C. DeSimone, et al. J Natl Cancer Inst. 2013 Sep 18;105(18):1355-1364. PMC3776265, F5
Pathway figure: Transcriptional profiling of teratomas comparing wild-type (WT) vs mutant VHL
